Irani2015 - Genome-scale metabolic model of P.pastoris N-glycosylation (BioModels BIOMD0000001096): Phenylalanine metabolism
Organism: Komagataella pastoris
3 reactions and 2 genes.

reaction | equation | compartment | EC | gene rule | PMID
3-(indol-3-yl)pyruvate carboxy-lyase | Phenylpyruvate_C9H8O3 -> CO2_CO2 + Phenylacetaldehyde_C8H8O | cytosol | - | (PAS_chr3_0095) or (PAS_chr4_0314) | -
Phenylacetaldehyde:NAD+ oxidoreductase | H2O_H2O + NAD+_C21H27N7O14P2 + Phenylacetaldehyde_C8H8O -> NADH_C21H29N7O14P2 + H+_H + Phenylacetic acid_C8H8O2 | cytosol | - | - | -
unclear reaction | Phenylacetic acid_C8H8O2 -> 4-Hydroxyphenylacetate_C8H8O3 | cytosol | - | - | -